MNXR193762: acyl-[acyl-carrier-protein]--UDP-N-acetylglucosamine O-acyltransferase

Reaction: UDP-N-acetyl-alpha-D-glucosamine (MNXM1104529) + a (3R)-3-hydroxy-13-methyltetradecanoyl-[acp] (MNXM1133884) = UDP-3-O-[(3R)-3-hydroxy-13-methyltetradecanoyl]-N-acetyl-alpha-D-glucosamine (MNXM1132808) + a soluble [acyl-carrier protein] (MNXM740695)
Mass and charge balanced.
Compounds:
- UDP-N-acetyl-alpha-D-glucosamine (MNXM1104529; chebi:57705), C17H25N3O17P2, charge -2, SMILES CC(=O)N[C@H]1[C@@H](OP(=O)([O-])OP(=O)([O-])OC[C@H]2O[C@@H](N3C=CC(=O)NC3=O)[C@H](O)[C@@H]2O)O[C@H](CO)[C@@H](O)[C@@H]1O
- a (3R)-3-hydroxy-13-methyltetradecanoyl-[acp] (MNXM1133884; metacycM:3R-3-hydroxy13-methyltetradecanoyl-ACPs), C29H53N3O10PS*2, charge -1, SMILES [*]N[C@@H](COP(=O)([O-])OCC(C)(C)[C@@H](O)C(=O)NCCC(=O)NCCSC(=O)C[C@H](O)CCCCCCCCCC(C)C)C([*])=O
- UDP-3-O-[(3R)-3-hydroxy-13-methyltetradecanoyl]-N-acetyl-alpha-D-glucosamine (MNXM1132808; metacycM:CPD-24235), C32H53N3O19P2, charge -2, SMILES CC(=O)N[C@H]1[C@@H](OP(=O)([O-])OP(=O)([O-])OC[C@H]2O[C@@H](N3C=CC(=O)NC3=O)[C@H](O)[C@@H]2O)O[C@H](CO)[C@@H](O)[C@@H]1OC(=O)C[C@H](O)CCCCCCCCCC(C)C
- a soluble [acyl-carrier protein] (MNXM740695; metacycM:ACP), C14H25N3O8PS*2, charge -1, SMILES [*]N[C@@H](COP(=O)([O-])OCC(C)(C)[C@@H](O)C(=O)NCCC(=O)NCCS)C([*])=O
EC numbers: 2.3.1.129 (acyl-[acyl-carrier-protein]--UDP-N-acetylglucosamine O-acyltransferase)

The same reaction in each source database:
- MetaCyc RXN-22244: UDP-N-acetyl-alpha-D-glucosamine + a (3R)-3-hydroxy-13-methyltetradecanoyl-[acp] => UDP-3-O-[(3R)-3-hydroxy-13-methyltetradecanoyl]-N-acetyl-alpha-D-glucosamine + a soluble [acyl-carrier protein]
